Reaction: Leu-Gly-Pro (MNXM59942) + Z-Gly-Pro (MNXM63707) = Z-Gly-Pro-Leu-Gly-Pro (MNXM89305) + H2O (WATER)
Mass and charge balanced.
Compounds:
- Leu-Gly-Pro (MNXM59942; chebi:6414), C13H23N3O4, charge 0, SMILES CC(C)C[C@H](N)C(=O)NCC(=O)N1CCC[C@H]1C(=O)O
- Z-Gly-Pro (MNXM63707; chebi:10096), C15H18N2O5, charge 0, SMILES O=C(NCC(=O)N1CCC[C@H]1C(=O)O)OCC1=CC=CC=C1
- Z-Gly-Pro-Leu-Gly-Pro (MNXM89305; chebi:10097), C28H39N5O8, charge 0, SMILES CC(C)C[C@H](NC(=O)[C@@H]1CCCN1C(=O)CNC(=O)OCC1=CC=CC=C1)C(=O)NCC(=O)N1CCC[C@H]1C(=O)O
- H2O (WATER; mnx:WATER), H2O, charge 0, SMILES [H]O[H]

The same reaction in each source database:
- SABIO-RK: H2O + Z-Gly-Pro-Leu-Gly-Pro = Z-Gly-Pro + Leu-Gly-Pro

Names: thermolysin
EC numbers: 3.4.24.27 (thermolysin)
Source identifiers: SABIO-RK 13875
MetaNetX MNXR132418
